Anthocyanin biosynthesis (pathway)

ModelSEED model template for fungi. Each reaction is followed by the functional roles that bring it into a model.

UDP-glucose + Pelargonidin <=> UDP + H+ + Pelargonidin 3-glucoside (rxn04389; conditional)
Malonyl-CoA + Pelargonidin 3-glucoside <=> CoA + Pelargonidin 3-O-(6-O-malonyl-beta-D-glucoside) (rxn04616; conditional)
Malonyl-CoA + Pelargonidin 3-O-(6-O-malonyl-beta-D-glucoside) <=> CoA + Pelargonidin 3-O-3'',6''-O-dimalonylglucoside (rxn07674; conditional)
UDP-glucose + IdB 1027 <=> UDP + Cyanidin 3-O-glucoside (rxn04390; conditional)
Malonyl-CoA + Cyanidin 3-O-glucoside <=> CoA + Cyanidin-3-(6'-malonylglucoside) (rxn04632; conditional)
Malonyl-CoA + Cyanidin-3-(6'-malonylglucoside) <=> CoA + Cyanidin 3-O-3'',6''-O-dimalonylglucoside (rxn07675; conditional)
UDP-glucose + Ephdine <=> UDP + Mirtillin (rxn04391; conditional)
UDP-glucose + Mirtillin <=> UDP + H+ + Delphinidin 3-O-sophoroside (rxn07669; conditional)
Malonyl-CoA + Bisdemalonylsalvianin <=> CoA + Monodemalonylsalvianin (rxn04614; conditional)
Malonyl-CoA + Monodemalonylsalvianin <=> CoA + Salvianin (rxn04615; conditional)
UDP-L-rhamnose + Pelargonidin 3-glucoside <=> UDP + H+ + Pelargonidin 3-O-rutinoside (rxn04617; conditional)
UDP-glucose + Pelargonidin 3-O-rutinoside <=> UDP + H+ + Pelargonidin 3-rutinoside-5-glucopyranoside (rxn04618; conditional)
UDP-L-rhamnose + Cyanidin 3-O-glucoside <=> UDP + H+ + Cyanidin 3-O-rutinoside (rxn04633; conditional)
UDP-glucose + Cyanidin 3-O-rutinoside <=> UDP + H+ + Cyanidin 3-O-rutinoside 5-O-beta-D-glucoside (rxn04634; conditional)
4-Coumaroyl-CoA + Cyanidin 3-O-glucoside <=> CoA + Cyanidin 3-O-(6-O-p-coumaroyl)glucoside (rxn07111; conditional)
4-Coumaroyl-CoA + Cyanin <=> CoA + Shisonin (rxn07112; conditional)
Malonyl-CoA + Shisonin <=> CoA + Malonylshisonin (rxn07700; conditional)
UDP-glucose + Cyanidin 3-O-glucoside <=> UDP + H+ + Cyanin (rxn07113; conditional)
4-Coumaroyl-CoA + Cyanin <=> CoA + Cyanidin 3-O-beta-D-glucoside 5-O-(6-coumaroyl-beta-D-glucoside) (rxn07672; conditional)
Caffeoyl-CoA + Pelargonidin 3-glucoside <=> CoA + Pelargonidin 3-O-(6-caffeoyl-beta-D-glucoside) (rxn07663; conditional)
UDP-glucose + Pelargonidin 3-O-(6-caffeoyl-beta-D-glucoside) <=> UDP + H+ + Bisdemalonylsalvianin (rxn07665; conditional)
Caffeoyl-CoA + Pelargonin <=> CoA + Bisdemalonylsalvianin (rxn07666; conditional)
UDP-glucose + Pelargonidin 3-glucoside <=> UDP + H+ + Pelargonin (rxn07664; conditional)
4-Coumaroyl-CoA + Pelargonin <=> CoA + Pelargonidin 3-O-beta-D-glucoside 5-O-(6-coumaroyl-beta-D-glucoside) (rxn07670; conditional)
UDP-glucose + Pelargonidin 3-glucoside <=> UDP + H+ + Pelargonidin 3-O-sophoroside (rxn07667; conditional)
UDP-glucose + Cyanidin 3-O-glucoside <=> UDP + H+ + Cyanidin 3-O-sophoroside (rxn07668; conditional)
4-Coumaroyl-CoA + Delphin <=> CoA + Delphinidin 3-O-beta-D-glucoside 5-O-(6-coumaroyl-beta-D-glucoside) (rxn07673; conditional)
Malonyl-CoA + Delphinidin 3-O-(6-O-malonyl-beta-D-glucoside) <=> CoA + Delphinidin 3-O-3'',6''-O-dimalonylglucoside (rxn07676; conditional)
UDP-L-rhamnose + Mirtillin <=> UDP + H+ + Tulipanin (rxn07693; conditional)
UDP-glucose + Mirtillin <=> UDP + H+ + Delphin (rxn07701; conditional)
UDP-glucose + Delphin <=> UDP + H+ + Delphinidin 3,5,3'-triglucoside (rxn07702; conditional)
UDP-glucose + Delphinidin 3-O-(6-O-malonyl-beta-D-glucoside) <=> UDP + H+ + Delphinidin 3-O-(6''-O-malonyl)-beta-glucoside-3'-O-beta-glucoside (rxn07703; conditional)
UDP-glucose + Delphinidin 3-O-(6''-O-malonyl)-beta-glucoside-3'-O-beta-glucoside <=> UDP + H+ + Ternatin C5 (rxn07704; conditional)
UDP-glucose + Delphinidin 3-glucoside 5-caffoyl-glucoside <=> UDP + H+ + Albireodelphin (rxn07713; conditional)
Caffeoyl-CoA + Mirtillin <=> CoA + Delphinidin 3-O-(6-caffeoyl-beta-D-glucoside) (rxn07716; conditional)
4-Coumaroyl-CoA + Pelargonidin 3-glucoside <=> CoA + Pelargonidin 3-(6-p-coumaroyl)glucoside (rxn07717; conditional)
Caffeoyl-CoA + Cyanidin 3-O-glucoside <=> CoA + Cyanidin 3-(6-p-caffeoyl)glucoside (rxn07718; conditional)
4-Coumaroyl-CoA + Mirtillin <=> CoA + Delphinidin 3-(6-p-coumaroyl)glucoside (rxn07719; conditional)
Caffeoyl-CoA + Pelargonin <=> CoA + Pelargonidin 3-glucoside 5-caffeoylglucoside (rxn07720; conditional)
Caffeoyl-CoA + Cyanin <=> CoA + Cyanidin 3-glucoside 5-caffeoylglucoside (rxn07721; conditional)
UDPglucuronate + Cyanidin-3-(6'-malonylglucoside) <=> UDP + H+ + Cyanidin-3-O-(6''-O-malonyl-2''-O-glucuronyl)glucoside (rxn07722; conditional)
Malonyl-CoA + Mirtillin <=> CoA + Delphinidin 3-O-(6-O-malonyl-beta-D-glucoside) (rxn07728; conditional)
Caffeoyl-CoA + Delphin <=> CoA + Delphinidin 3-glucoside 5-caffoyl-glucoside (rxn07734; conditional)